A KEGG ortholog group

## Functional classification
- KEGG Orthology (KO) > Not Included in Pathway or Brite > Unclassified: metabolism > Enzymes with EC numbers

This ortholog is NEDD4-binding protein 2.
KEGG ortholog K15720
Symbol: N4BP2
EC: 3.-.-.-

## Genes in model organisms
- Homo sapiens (human): N4BP2
- Mus musculus (house mouse): N4bp2
- Rattus norvegicus (rat): N4bp2
- Danio rerio (zebrafish): n4bp2

## References
- Watanabe N et al. Identification and characterization of BCL-3-binding protein: implications for transcription and DNA repair or recombination. J Biol Chem 278:26102-10 (2003) PMID:12730195
